Pathway figure: Structure of different PRRS in the cell membrane and the extracellular
Paper: Pattern recognition receptors: function, regulation and therapeutic potential. Ruochan Chen, et al. Signal Transduct Target Ther. 2025;10(NA). PMC12246121, F2
Text mining of the figure suggests these Homo sapiens genes: CTD, TIRAP, MYD88, CLEC4E, MBL2, IRF5, IRF7, CLEC9A, CLEC12A, CR1, TH, APCS, CRP, PTX3

Caption: Structure of different PRRS in the cell membrane and the extracellular. a The structure of TLRs. TLRs featured an ectodomain adorned with LRRs that mediate signal recognition, transmembrane regions, and the cytoplasmic TIR domains that activate downstream signaling pathways. Upon recognizing PAMPs or DAMPs, TLRs interact with MYD88 or TRIF and trigger downstream signaling cascades, ultimately leading to the release of inflammatory cytokines, IFN-Is, chemokines, and antimicrobial peptides. b The structure of RLRs. RLRs family encompasses three members: LGP2, MDA-5, and RIG-I. Structurally, RLRs consist of two N-terminal CARDs, a central DDX/ATPase domain, and a C-terminal regulatory domain. In RIG-I, the C-terminus comprises the RD and the CTD, while MDA-5 lacks the RD, thus being devoid of self-inhibitory capabilities. In contrast to other RLR family members, LGP2 lacks the CARD domain, precluding its ability to recruit homologous molecules for signal transduction. However, researches showed that LGP2 could regulates RIG-I and MDA-5 signaling. c The structure of CLRs. CLRs including CLEC4E (MINCLE), CLEC7A (Dectin-1), Dectin-2, CLEC8A, CLEC9A (DNGR1), CLEC12A and MRs. Dectin-1 features an extracellular CTLD and an intracellular tail linked to an ITAM, while Dectin-2 lacks the ITAM sequence and does not possess signal transduction capabilities. MRs’ extracellular segment comprises two parts: the proximal membrane end with eight consecutive CTLDs, responsible for ligand endocytosis and transport, and the distal membrane end with a cysteine-rich lectin domain that recognizes sulfated carbohydrate conjugates. d The structure of Extracellular soluble PRMs. Extracellular soluble PRMs include diverse molecular families, primarily pentraxins, collectins, and ficolins. Pentraxins are categorized into two families: short and long molecules. These molecules are predominantly synthesized in the liver in response to inflammatory signals and interleukins. The long pentraxin family, represented by PTX3, uniquely features an extended N-terminal domain. Collectins and ficolins are both oligomers composed of basic subunits, each consisting of three polypeptide chains with four domains: an N-terminal cysteine-rich domain, a collagen-like sequence, an α-helical neck region, and a functional pattern recognition domain at the C-terminus. The functional domain differs between collectins and ficolins; collectins feature a globular CRD, while ficolins possess a fibrinogen-like domain. This figure is created by BioRender (https://app.biorender.com)
